Pathway: peptidoglycan biosynthesis
Organism: Prochlorococcus marinus (strain AS9601)

Class: Cell wall biogenesis

Member: D-alanine--D-alanine ligase, gene ddl (A9601_15051), UniProt A2BSM7, EC 6.3.2.4
  2 D-alanine + ATP = D-alanyl-D-alanine + ADP + phosphate + H(+) [RHEA:11224]
  Cofactors: Mg(2+), Mn(2+)
  Location: Cytoplasm
  Evidence for the pathway: by sequence model
Member: UDP-N-acetylglucosamine 1-carboxyvinyltransferase, gene murA (A9601_14991), UniProt A2BSM1, EC 2.5.1.7
  phosphoenolpyruvate + UDP-N-acetyl-alpha-D-glucosamine = UDP-N-acetyl-3-O-(1-carboxyvinyl)-alpha-D-glucosamine + phosphate [RHEA:18681]
  Location: Cytoplasm
  Function: Cell wall formation. Adds enolpyruvyl to UDP-N-acetylglucosamine.
  Evidence for the pathway: by sequence model
Member: UDP-N-acetylglucosamine--N-acetylmuramyl-(pentapeptide) pyrophosphoryl-undecaprenol N-acetylglucosamine transferase, gene murG (A9601_02151), UniProt A2BNZ2, EC 2.4.1.227
  di-trans,octa-cis-undecaprenyl diphospho-N-acetyl-alpha-D-muramoyl-L-alanyl-D-glutamyl-meso-2,6-diaminopimeloyl-D-alanyl-D-alanine + UDP-N-acetyl-alpha-D-glucosamine = di-trans,octa-cis-undecaprenyl diphospho-[N-acetyl-alpha-D-glucosaminyl-(1->4)]-N-acetyl-alpha-D-muramoyl-L-alanyl-D-glutamyl-meso-2,6-diaminopimeloyl-D-alanyl-D-alanine + UDP + H(+) [RHEA:31227]
  Location: Cell inner membrane; Peripheral membrane protein; Cytoplasmic side
  Evidence for the pathway: by sequence model
